MNXR160853: Phospholipase A2 (22:6(4Z,7Z,10Z,13Z,16Z,19Z)/16:1(9Z)) (phosphatidylcholine)

Reaction: 1-22:6(4Z,7Z,10Z,13Z,16Z,19Z)-2-lysophosphatidylcholine + (9Z)-hexadecenoate = Phosphatidylcholine(22:6(4Z,7Z,10Z,13Z,16Z,19Z)/16:1(9Z)) + H2O
Not balanced or not checked.
Compounds:
- 1-22:6(4Z,7Z,10Z,13Z,16Z,19Z)-2-lysophosphatidylcholine (MNXM1091655; biggM:1agpc226)
- (9Z)-hexadecenoate (MNXM1107900; chebi:32372), C16H29O2, charge -1, SMILES CCCCCC/C=C\CCCCCCCC(=O)[O-]
- Phosphatidylcholine(22:6(4Z,7Z,10Z,13Z,16Z,19Z)/16:1(9Z)) (MNXM1093811; biggM:pc226n31619Z)
- H2O (WATER; mnx:WATER), H2O, charge 0, SMILES [H]O[H]

The same reaction in each source database:
- BiGG PLA2PC_DHA_HDE_c (Phospholipase A2 (22:6(4Z,7Z,10Z,13Z,16Z,19Z)/16:1(9Z)) (phosphatidylcholine)): H+ + Hexadecenoate (n-C16:1) + 1-22:6(4Z,7Z,10Z,13Z,16Z,19Z)-2-lysophosphatidylcholine = H2O H2O + Phosphatidylcholine(22:6(4Z,7Z,10Z,13Z,16Z,19Z)/16:1(9Z))
